Ortholog: pivalyl-CoA mutase small subunit
KEGG ortholog K25823
Symbol: pcmB
EC: 5.4.99.-

[Functional classification]
KEGG Orthology (KO) > Not Included in Pathway or Brite > Unclassified: metabolism > Enzymes with EC numbers

[Cross-references]
COG: COG2185
GO: 0034784

[References]
Kitanishi K et al. Engineered and Native Coenzyme B12-dependent Isovaleryl-CoA/Pivalyl-CoA Mutase. J Biol Chem 290:20466-76 (2015) PMID:26134562
